MNXR183128: reaction in the MetaNetX namespace

Reaction: UDP + Ga2-Cer = UDP-alpha-D-galactose + a cerebroside
Not balanced or not checked.

The same reaction in each source database:
- ModelSEED rxn39664: UDP-galactose + Cerebroside = UDP + Ga2-Cer
